Pathway figure: Molecular pathogenesis and mechanisms of thyroid cancer
Paper: Molecular pathogenesis and mechanisms of thyroid cancer. Mingzhao Xing. Nat Rev Cancer. ;13(3):184-199. PMC3791171, F2
Possible Homo sapiens genes, matched automatically to the figure's text: PDK1, PTEN, FOXO3, GSK3B, MTOR, CTNNB1

Caption: Extracellular signals activate receptor tyrosine kinases (RTKs) in the cell membrane, leading to the activation of RAS and subsequent activation of PI3K. Activated PI3K catalyses the conversion of phosphatidylinositol (4,5)-bisphosphate (PIP2) to phosphatidylinositol (3,4,5)-trisphosphate (PIP3). PIP3 activates 3-phosphoinositide-dependent protein kinase 1 (PDK1; also known as PDPK1), which consequently associates with AKT and leads to phosphorylation (P) and activation of AKT by PDK1. Phosphorylated AKT, which is an activated form of AKT, enters the nucleus where it induces tumour-promoting genes. In the cytoplasm, phospho-AKT also activates other signalling molecules or pathways, a prominent one being the mTOR pathway, which has an important role in tumorigenesis by promoting translation. Phospho-AKT can also directly phosphorylate glycogen synthase kinase 3β (GSK3β) and consequently inactivates it. GSK3β normally inhibits β-catenin, thus the effect of phospho-AKT is to relieve GSK3β-mediated suppression of β-catenin. Consequently, β-catenin can enter the nucleus where it promotes the expression of tumour-promoting genes. In the nucleus, phospho-AKT can phosphorylate forkhead box O3 (FOXO3) on its AKT-specific motif. Such phosphorylated FOXO3 is translocated out of the nucleus to the cytoplasm where it binds 14-3-3 proteins to be sequestered in the cytoplasm, thus terminating the pro-apoptotic activities of the FOXO3 pathway. The downward arrow for the FOXO activities in the nucleus in the figure indicates this negative effect of AKT on pro-apoptotic genes in the FOXO pathway, which would otherwise be upregulated by the FOXO3 pathway. This unique coupling of phospho-AKT to the three pathways provides a powerful driving force for thyroid tumorigenesis. The major negative regulatory mechanism of the PI3K–AKT pathway is PTEN, which is a phosphatase that converts PIP3 to PIP2, thus terminating the activation of the pathway. The inset shows the self enhancement mechanism of PI3K–AKT signalling in which genetic-alteration-driven activation of the pathway causes PTEN methylation and silencing with consequent loss of termination of the signalling, thus maintaining the pathway in full and constitutive activation.
